# NadQ regulon

Organism: Nitrobacter winogradskyi Nb-255
Source: RegPrecise 3
Regulator type: Transcription factor
Regulation mode: repressor
Size: 3 genes in 1 operons
Method: comparative genomics reconstruction; positions are relative to the first gene's start codon

Regulated operons:
Operon nadA-nadB-nadC
  Site: TTATACTCAATATCAGTATAA at -46 (score 6.3)
  nadA (Nwi_2424): Quinolinate synthetase (EC 4.1.99.-)
  nadB (Nwi_2425): L-aspartate oxidase (EC 1.4.3.16)
  nadC (Nwi_2426): Quinolinate phosphoribosyltransferase [decarboxylating] (EC 2.4.2.19)

Biological process: NAD biosynthesis
Regulator family: NadQ
Regulator locus tag: Nwi_2423
Regulog: NadQ - Rhizobiales
